EC 3.4.21.10: acrosin (BRENDA) (part 2 of 4)
Reaction: preferential cleavage: Arg-/-, Lys-/-

Inhibitors (-) (continued):
- ethyl 1-[(2,4-dimethoxyphenyl)carbonyl]-1H-pyrrolo[2,3-b]pyridine-3-carboxylate; Homo sapiens [Jiang 2011]
- ethyl 1-[(2,6-dichlorophenyl)carbonyl]-1H-pyrrolo[2,3-b]pyridine-3-carboxylate; Homo sapiens [Jiang 2011]
- ethyl 1-[(2-bromo-4-fluorophenyl)carbonyl]-1H-pyrrolo[2,3-b]pyridine-3-carboxylate; Homo sapiens [Jiang 2011]
- ethyl 1-[(2-chloro-4-fluorophenyl)carbonyl]-1H-pyrrolo[2,3-b]pyridine-3-carboxylate (most potent inhibitor); Homo sapiens [Jiang 2011]
- ethyl 1-[(2-chlorophenyl)carbonyl]-1H-pyrrolo[2,3-b]pyridine-3-carboxylate; Homo sapiens [Jiang 2011]
- ethyl 1-[(2-fluorophenyl)carbonyl]-1H-pyrrolo[2,3-b]pyridine-3-carboxylate; Homo sapiens [Jiang 2011]
- ethyl 1-[(2-methoxyphenyl)carbonyl]-1H-pyrrolo[2,3-b]pyridine-3-carboxylate; Homo sapiens [Jiang 2011]
- ethyl 1-[(2-methylphenyl)carbonyl]-1H-pyrrolo[2,3-b]pyridine-3-carboxylate; Homo sapiens [Jiang 2011]
- ethyl 1-[(3,4-dichlorophenyl)carbonyl]-1H-pyrrolo[2,3-b]pyridine-3-carboxylate; Homo sapiens [Jiang 2011]
- ethyl 1-[(3-fluorophenyl)carbonyl]-1H-pyrrolo[2,3-b]pyridine-3-carboxylate; Homo sapiens [Jiang 2011]
- ethyl 1-[2-([4-[(diaminomethylidene)sulfamoyl]phenyl]amino)-2-oxoethyl]piperidine-4-carboxylate; Homo sapiens [Ding 2011]
- ethyl 4-([[5-(4-carbamimidamidophenyl)-1,2-oxazol-3-yl]carbonyl]amino)benzoate hydrochloride; Homo sapiens [Zhao 2014]
- ethyl 5-(4-[[(2,4-dichlorophenyl)carbonyl]amino]phenyl)-1H-pyrazole-3-carboxylate; Homo sapiens [Qi 2011]
- ethyl 5-(4-[[(2,6-dichlorophenyl)carbonyl]amino]phenyl)-1H-pyrazole-3-carboxylate; Homo sapiens [Qi 2011]
- ethyl 5-(4-[[(2,6-difluorophenyl)carbonyl]amino]phenyl)-1H-pyrazole-3-carboxylate; Homo sapiens [Qi 2011]
- ethyl 5-(4-[[(2-bromophenyl)carbonyl]amino]phenyl)-1H-pyrazole-3-carboxylate; Homo sapiens [Qi 2011]
- ethyl 5-(4-[[(2-chlorophenyl)carbonyl]amino]phenyl)-1H-pyrazole-3-carboxylate; Homo sapiens [Qi 2011]
- ethyl 5-(4-[[(4-chlorophenyl)carbonyl]amino]phenyl)-1H-pyrazole-3-carboxylate; Homo sapiens [Qi 2011]
- ethyl 5-(4-[[(4-fluorophenyl)carbonyl]amino]phenyl)-1H-pyrazole-3-carboxylate; Homo sapiens [Qi 2011]
- ethyl 5-(4-[[(4-methoxyphenyl)carbonyl]amino]phenyl)-1H-pyrazole-3-carboxylate; Homo sapiens [Qi 2011]
- ethyl 5-(4-[[(4-methylphenyl)carbonyl]amino]phenyl)-1H-pyrazole-3-carboxylate; Homo sapiens [Qi 2011]
- ethyl 5-(4-[[4-(1-phenylpropyl)benzoyl]amino]phenyl)-1H-pyrazole-3-carboxylate; Homo sapiens [Qi 2011]
- ethyl 5-[4-([4-[(4-methylphenyl)sulfonyl]benzoyl]amino)phenyl]-1H-pyrazole-3-carboxylate; Homo sapiens [Qi 2011]
- ethyl 5-[4-([[4-(chloromethyl)phenyl]carbonyl]amino)phenyl]-1H-pyrazole-3-carboxylate; Homo sapiens [Qi 2011]
- ethyl 5-[4-(acetylamino)phenyl]-1H-pyrazole-3-carboxylate; Homo sapiens [Qi 2011]
- ethyl 5-[4-(benzoylamino)phenyl]-1,2-oxazole-3-carboxylate; Homo sapiens [Zhao 2014]
- ethyl 5-[4-(butanoylamino)phenyl]-1H-pyrazole-3-carboxylate; Homo sapiens [Qi 2011]
- ethyl 5-[4-(pentanoylamino)phenyl]-1H-pyrazole-3-carboxylate; Homo sapiens [Qi 2011]
- ethyl 5-[4-(propanoylamino)phenyl]-1H-pyrazole-3-carboxylate; Homo sapiens [Qi 2011]
- ethyl 5-[4-[(2-chlorobenzoyl)amino]phenyl]-1,2-oxazole-3-carboxylate; Homo sapiens [Zhao 2014]
- ethyl 5-[4-[(3,4-dichlorobenzoyl)amino]phenyl]-1,2-oxazole-3-carboxylate; Homo sapiens [Zhao 2014]
- ethyl 5-[4-[(3-chloropropanoyl)amino]phenyl]-1H-pyrazole-3-carboxylate; Homo sapiens [Qi 2011]
- ethyl 5-[4-[(4-benzylbenzoyl)amino]phenyl]-1H-pyrazole-3-carboxylate; Homo sapiens [Qi 2011]
- ethyl 5-[4-[(4-chlorobenzoyl)amino]phenyl]1,2-oxazole-3-carboxylate; Homo sapiens [Zhao 2014]
- ethyl 5-[4-[(4-fluorobenzoyl)amino]phenyl]-1,2-oxazole-3-carboxylate; Homo sapiens [Zhao 2014]
- ethyl 5-[4-[(phenylcarbonyl)amino]phenyl]-1H-pyrazole-3-carboxylate; Homo sapiens [Qi 2011]
- ethyl 5-[4-[(trifluoroacetyl)amino]phenyl]-1H-pyrazole-3-carboxylate; Homo sapiens [Qi 2011]
- Fe2+; Oryctolagus cuniculus [Mukerji 1984]
- guanidinobenzoate (KF950); Homo sapiens [Zhao 2014]
- Hg2+; Oryctolagus cuniculus, Sus scrofa, Cavia porcellus [Mukerji 1984, Polakoski 1973b, Adekunle 1989]
- human protein C inhibitor; Sus scrofa [Zheng 1994]
- inhibited by naturally occuring trypsin inhibitors, esterolytic activity, competitively inhibited by L-arginine but not by L-lysine; Sus scrofa [Schiessler 1972]
- iodoacetate; Oryctolagus cuniculus, Cavia porcellus [Mukerji 1984, Adekunle 1989]
- Kazal seminal plasma inhibitor; Meleagris gallopavo [Slowinska 2010]
- KF950; Homo sapiens [Ding 2011, Liu 2012, Chen 2013]
- L-1-chloro-3-[4-tosylamido]-7-amino-2-heptanone; Homo sapiens [Zhao 2014]
- L-arginine (esterolytic activity); Sus scrofa [Polakoski 1973b]
- L-histidine (weak); Sus scrofa [Polakoski 1973b]
- L-homoarginine; Sus scrofa [Polakoski 1973b]
- leupeptin; Sus scrofa, Mesocricetus auratus [Schleuning 1976, Takano 1993]
- methyl (6-[[4-(trifluoromethyl)phenyl]sulfamoyl]-1H-benzimidazol-2-yl)carbamate; Homo sapiens [Liu 2012]
- methyl 1-[2-([4-[(diaminomethylidene)sulfamoyl]phenyl]amino)-2-oxoethyl]piperidine-4-carboxylate; Homo sapiens [Ding 2011]
- methyl 4-methyl-3-([4-[(2-methylbenzyl)(methylsulfonyl)amino]benzoyl]amino)benzoate; Homo sapiens [Liu 2011]
- methyl [6-(butylsulfamoyl)-1H-benzimidazol-2-yl]carbamate; Homo sapiens [Liu 2012]
- methyl [6-(hexylsulfamoyl)-1H-benzimidazol-2-yl]carbamate; Homo sapiens [Liu 2012]
- methyl [6-(phenylsulfamoyl)-1H-benzimidazol-2-yl]carbamate; Homo sapiens [Liu 2012]
- methyl [6-(propan-2-ylsulfamoyl)-1H-benzimidazol-2-yl]carbamate; Homo sapiens [Liu 2012]
- methyl [6-[(2,4-dichlorophenyl)sulfamoyl]-1H-benzimidazol-2-yl]carbamate; Homo sapiens [Liu 2012]
- methyl [6-[(2,4-difluorophenyl)sulfamoyl]-1H-benzimidazol-2-yl]carbamate; Homo sapiens [Liu 2012]
- methyl [6-[(2,5-dimethylphenyl)sulfamoyl]-1H-benzimidazol-2-yl]carbamate; Homo sapiens [Liu 2012]
- methyl [6-[(2-chlorophenyl)sulfamoyl]-1H-benzimidazol-2-yl]carbamate; Homo sapiens [Liu 2012]
- methyl [6-[(2-fluorophenyl)sulfamoyl]-1H-benzimidazol-2-yl]carbamate; Homo sapiens [Liu 2012]
- methyl [6-[(2-methoxyphenyl)sulfamoyl]-1H-benzimidazol-2-yl]carbamate; Homo sapiens [Liu 2012]
- methyl [6-[(3,4-dichlorophenyl)sulfamoyl]-1H-benzimidazol-2-yl]carbamate; Homo sapiens [Liu 2012]
- methyl [6-[(3,4-difluorophenyl)sulfamoyl]-1H-benzimidazol-2-yl]carbamate; Homo sapiens [Liu 2012]
- methyl [6-[(3,4-dimethoxyphenyl)sulfamoyl]-1H-benzimidazol-2-yl]carbamate; Homo sapiens [Liu 2012]
- methyl [6-[(3-fluorophenyl)sulfamoyl]-1H-benzimidazol-2-yl]carbamate; Homo sapiens [Liu 2012]
- methyl [6-[(3-methoxyphenyl)sulfamoyl]-1H-benzimidazol-2-yl]carbamate; Homo sapiens [Liu 2012]
- methyl [6-[(3-methylphenyl)sulfamoyl]-1H-benzimidazol-2-yl]carbamate; Homo sapiens [Liu 2012]
- methyl [6-[(4-bromophenyl)sulfamoyl]-1H-benzimidazol-2-yl]carbamate; Homo sapiens [Liu 2012]
- methyl [6-[(4-chlorophenyl)sulfamoyl]-1H-benzimidazol-2-yl]carbamate; Homo sapiens [Liu 2012]
- methyl [6-[(4-fluorophenyl)sulfamoyl]-1H-benzimidazol-2-yl]carbamate; Homo sapiens [Liu 2012]
- methyl [6-[(4-methoxyphenyl)sulfamoyl]-1H-benzimidazol-2-yl]carbamate; Homo sapiens [Liu 2012]
- methyl [6-[(4-methylphenyl)sulfamoyl]-1H-benzimidazol-2-yl]carbamate; Homo sapiens [Liu 2012]
- methyl [6-[benzyl(methyl)sulfamoyl]-1H-benzimidazol-2-yl]carbamate; Homo sapiens [Liu 2012]
- methyl [6-[bis(3-methylbutyl)sulfamoyl]-1H-benzimidazol-2-yl]carbamate; Homo sapiens [Liu 2012]
- N,N-bis(2-hydroxyethyl)-5-(4-methoxyphenyl)-1H-pyrazole-3-carboxamide; Homo sapiens [Chen 2013]
- N,N-dibenzyl-2-[4-(propan-2-ylsulfamoyl)phenoxy]acetamide; Homo sapiens [Liu 2011]
- N-(2-bromophenyl)-5-(4-carbamimidamidophenyl)-1,2-oxazole-3-carboxamide; Homo sapiens [Zhao 2014]
- N-(2-chlorobenzyl)-2-(3-(2-hydroxyethyl)ureido)-1H-benzo[d]imidazole-5-sulfonamide; Homo sapiens [Chen 2013]
- N-(2-fluorobenzyl)-2-(3-(2-hydroxyethyl)ureido)-1H-benzo[d]imidazole-5-sulfonamide; Homo sapiens [Chen 2013]
- N-(2-hydroxyethyl)-5-(4-methoxyphenyl)-N-methyl-1H-pyrazole-3-carboxamide; Homo sapiens [Chen 2013]
- N-(2-hydroxypropyl)-5-(4-methoxyphenyl)-1H-pyrazole-3-carboxamide; Homo sapiens [Chen 2013]
- N-(3, 5-difluorobenzyl)-2-(3-(2-hydroxyethyl)ureido)-1H-benzo[d]imidazole-5-sulfonamide; Homo sapiens [Chen 2013]
- N-(3,5-dichlorobenzyl)-2-(3-(2-hydroxyethyl)ureido)-1H-benzo[d]imidazole-5-sulfonamide; Homo sapiens [Chen 2013]
- N-(3-bromophenyl)-5-(4-carbamimidamidophenyl)-1,2-oxazole-3-carboxamide hydrochloride; Homo sapiens [Zhao 2014]
- N-(3-hydroxypropyl)-5-(4-methoxyphenyl)-1H-pyrazole-3-carboxamide; Homo sapiens [Chen 2013]
- N-(4-chlorophenyl)-N-[2-[(2E)-2-(3-methoxy-4-methylbenzylidene)hydrazinyl]-2-oxoethyl]benzenesulfonamide (non-preferred name); Homo sapiens [Liu 2011]
- N-(4-tert-butylphenyl)-5-(4-carbamimidamidophenyl)-1,2-oxazole-3-carboxamide hydrochloride; Homo sapiens [Zhao 2014]
- N-(5-bromobenzo[d]thiazol-2-yl)-2-(4-pentylpiperazin-1-yl)acetamide; Homo sapiens [Chen 2013]
- N-(5-bromobenzo[d]thiazol-2-yl)-2-(diisopentylamino)acetamide; Homo sapiens [Chen 2013]
- N-(5-bromobenzo[d]thiazol-2-yl)-2-(dipentylamino)acetamide; Homo sapiens [Chen 2013]
- N-(6-bromobenzo[d]thiazol-2-yl)-2-(dibutylamino)acetamide; Homo sapiens [Chen 2013]
- N-(diaminomethylidene)-4-(4-methylanilino)benzene-1-sulfonamide; Homo sapiens [Zhao 2014]
- N-[4-(dipropylsulfamoyl)phenyl]-3,4-diethoxybenzamide; Homo sapiens [Liu 2011]
- N-[4-[(4-benzylpiperazin-1-yl)carbonyl]phenyl]-2,3,5,6-tetramethylbenzenesulfonamide; Homo sapiens [Liu 2011]
- N-[4-[(4-benzylpiperazin-1-yl)carbonyl]phenyl]-4-tert-butylbenzenesulfonamide; Homo sapiens [Liu 2011]
- N-[4-[(4-fluorophenyl)sulfamoyl]phenyl]-3,4,5-trimethoxybenzamide; Homo sapiens [Liu 2011]
- N-[4-[(4-methoxyphenyl)sulfamoyl]phenyl]-2-(naphthalen-1-yloxy)acetamide; Homo sapiens [Liu 2011]
- N-[4-[(diaminomethylidene)sulfamoyl]phenyl]-2,4,6-trimethylbenzamide; Homo sapiens [Ding 2011]
- N-[4-[(diaminomethylidene)sulfamoyl]phenyl]-2,6-difluorobenzamide; Homo sapiens [Ding 2011]
- N-[4-[(diaminomethylidene)sulfamoyl]phenyl]-2-(2-methylphenoxy)acetamide; Homo sapiens [Ding 2011]
- N-[4-[(diaminomethylidene)sulfamoyl]phenyl]-2-(2-methylpiperidin-1-yl)acetamide; Homo sapiens [Ding 2011]
- N-[4-[(diaminomethylidene)sulfamoyl]phenyl]-2-(3-methylphenoxy)acetamide; Homo sapiens [Ding 2011]
- N-[4-[(diaminomethylidene)sulfamoyl]phenyl]-2-(4-methoxyphenoxy)acetamide; Homo sapiens [Ding 2011]
- N-[4-[(diaminomethylidene)sulfamoyl]phenyl]-2-(4-methylphenoxy)acetamide; Homo sapiens [Ding 2011]
- N-[4-[(diaminomethylidene)sulfamoyl]phenyl]-2-(4-methylpiperidin-1-yl)acetamide; Homo sapiens [Ding 2011]
- N-[4-[(diaminomethylidene)sulfamoyl]phenyl]-2-(4-nitrophenoxy)acetamide; Homo sapiens [Ding 2011]
- N-[4-[(diaminomethylidene)sulfamoyl]phenyl]-2-(piperidin-1-yl)acetamide; Homo sapiens [Ding 2011]
- N-[4-[(diaminomethylidene)sulfamoyl]phenyl]-2-phenoxyacetamide; Homo sapiens [Ding 2011]
- N-[4-[(diaminomethylidene)sulfamoyl]phenyl]-3,5-dinitrobenzamide; Homo sapiens [Ding 2011]
- N-[4-[(diaminomethylidene)sulfamoyl]phenyl]-3-(trifluoromethyl)benzamide; Homo sapiens [Ding 2011]
- N-[4-[(diaminomethylidene)sulfamoyl]phenyl]-4-ethoxybenzamide; Homo sapiens [Ding 2011]
- N-[4-[(diaminomethylidene)sulfamoyl]phenyl]-4-ethylbenzamide; Homo sapiens [Ding 2011]
- N-[4-[(diaminomethylidene)sulfamoyl]phenyl]-4-fluorobenzamide; Homo sapiens [Ding 2011]
- N-[4-[(diaminomethylidene)sulfamoyl]phenyl]-4-methoxybenzamide; Homo sapiens [Ding 2011]
- N-[4-[(diaminomethylidene)sulfamoyl]phenyl]-4-methylbenzamide; Homo sapiens [Ding 2011]
- N-[4-[(diaminomethylidene)sulfamoyl]phenyl]butanamide; Homo sapiens [Ding 2011]
- N-[4-[(diaminomethylidene)sulfamoyl]phenyl]pentanamide; Homo sapiens [Ding 2011]
- N-[4-[(diaminomethylidene)sulfamoyl]phenyl]propanamide; Homo sapiens [Ding 2011]
- N-alpha-tosyl-L-lysyl-chloromethyl-ketone; Homo sapiens [Liu 2012, Chen 2013]
- N-alpha-tosyl-L-lysyl-chloromethylketone; Homo sapiens [Qi 2011, Ding 2011, Liu 2011]
- N-benzyl-2-(3-(2-hydroxyethyl)ureido)-1H-benzo[d]imidazole-5-sulfonamide; Homo sapiens [Chen 2013]
- N-cyclohexyl-2-[(4,6-diphenylpyrimidin-2-yl)sulfanyl]acetamide; Homo sapiens [Liu 2011]
- N-hexyl-2-(3-(2-hydroxyethyl)ureido)-1H-benzo[d]imidazole-5-sulfonamide; Homo sapiens [Chen 2013]
- N-tosyl-L-lysine chloromethylketone; Homo sapiens [Jiang 2011]
- Nalpha-benzoyl-DL-arginine p-nitroanilide; Sus scrofa [Schleuning 1976]
- Nalpha-tosyl-L-lysine chloromethyl ketone; Sus scrofa, Homo sapiens, Mesocricetus auratus, Cavia porcellus [Schleuning 1976, Gilboa 1973, Polakoski 1973b, Kobayashi 1991, Takano 1993, Adekunle 1989]
- Nalpha-tosyl-L-phenylalanyl-chloromethane; Sus scrofa [Schiessler 1972]
- nexin 1; Sus scrofa [Hermans 1995, Zheng 1994]
- NF064; Sus scrofa [Gaboriau 2007]
- NSC651015; Sus scrofa [Gaboriau 2007]
- NSC651016; Sus scrofa [Gaboriau 2007]
- ovomucoid; Capra hircus, Meleagris gallopavo [Hardy 1989, Richardson 1992]
- ovomucoid (chicken); Homo sapiens [Gilboa 1973]
- p-aminobenzamidine; Gallus gallus, Meleagris gallopavo [Ho 1975, Richardson 1992, Froman 1990]
- p-hydroxymercuribenzoate; Oryctolagus cuniculus [Mukerji 1984]
- phenylmethylsulfonyl fluoride; Mesocricetus auratus [Takano 1993]
- phenylpyrazole; Homo sapiens [Zhao 2014]
- plasminogen activator inhibitor-1; Sus scrofa [Zheng 1994]
- plasminogen activator inhibitor-2; Sus scrofa [Zheng 1994]
- propan-2-yl 1-[2-([4-[(diaminomethylidene)sulfamoyl]phenyl]amino)-2-oxoethyl]piperidine-4-carboxylate; Homo sapiens [Ding 2011]
- propyl 1-[2-([4-[(diaminomethylidene)sulfamoyl]phenyl]amino)-2-oxoethyl]piperidine-4-carboxylate; Homo sapiens [Ding 2011]
- Proteinase inhibitors; Sus scrofa [Polakoski 1973b]
- quinazolinone; Homo sapiens [Zhao 2014]
- seminal plasma acrosin inhibitor (a member of the Kazal-type subfamily from the boar reproductive tract, expression and localization in the epithelium and lumen of cauda epididymidis, seminal vesicles, prostate, and Cowper's glands, overview); Sus scrofa [Davidova 2009]
- suramin; Sus scrofa, Homo sapiens [Gaboriau 2007, Ding 2011, Liu 2011]
- suramin (compound with combined antifertility agent and microbicide, three to four molecules of suramin bind to one molecule of enzyme); Ovis aries, Sus scrofa [Hermans 2003]
- Trypsin inhibitor (bovine pancreatic; lima-bean; soybean); Homo sapiens [Gilboa 1973]
- Trypsin inhibitor (lima-bean); Homo sapiens [Kobayashi 1991]
- Trypsin inhibitor (soybean); Homo sapiens, Capra hircus, Mesocricetus auratus, Meleagris gallopavo [Anderson 1981, Hardy 1989, Takano 1993, Richardson 1992]
- Trypsin inhibitor II; Homo sapiens [Fritz 1972]
- Trypsin-plasmin inhibitor (bdellin B-3); Homo sapiens [Fritz 1972]
- Zn2+; Oryctolagus cuniculus, Meleagris gallopavo [Mukerji 1984, Richardson 1992]

Ki:
- 2.28 mM for 3-(4-nitrophenyl)isoxazole-5-carbaldehyde (pH 8.0, 37°C); Homo sapiens [Gupta 2005]

IC50:
- 0.000027 mM for KF950 (pH and temperature not specified in the publication); Homo sapiens [Ding 2011]
- 0.000032 mM for ethyl 5-[4-([4-[(4-methylphenyl)sulfonyl]benzoyl]amino)phenyl]-1H-pyrazole-3-carboxylate (pH and temperature not specified in the publication); Homo sapiens [Qi 2011]
- 0.00011 mM for ethyl 5-(4-[[(2-chlorophenyl)carbonyl]amino]phenyl)-1H-pyrazole-3-carboxylate (pH and temperature not specified in the publication); Homo sapiens [Qi 2011]
- 0.00013 mM for N-[4-[(diaminomethylidene)sulfamoyl]phenyl]-4-ethoxybenzamide (pH and temperature not specified in the publication); Homo sapiens [Ding 2011]
- 0.00021 mM for N-[4-[(diaminomethylidene)sulfamoyl]phenyl]-4-ethylbenzamide (pH and temperature not specified in the publication); Homo sapiens [Ding 2011]
- 0.00029 mM for ethyl 1-[(2,4-dichlorophenyl)carbonyl]-1H-pyrrolo[2,3-b]pyridine-3-carboxylate (pH and temperature not specified in the publication); Homo sapiens [Jiang 2011]
- 0.00044 mM for ethyl 5-(4-[[(2,4-dichlorophenyl)carbonyl]amino]phenyl)-1H-pyrazole-3-carboxylate (pH and temperature not specified in the publication); Homo sapiens [Qi 2011]
- 0.00047 mM for ethyl 5-[4-[(4-benzylbenzoyl)amino]phenyl]-1H-pyrazole-3-carboxylate (pH and temperature not specified in the publication); Homo sapiens [Qi 2011]
- 0.0008 mM for ethyl 5-(4-[[(4-methoxyphenyl)carbonyl]amino]phenyl)-1H-pyrazole-3-carboxylate (pH and temperature not specified in the publication); Homo sapiens [Qi 2011]
- 0.0014 mM for 5-(4-carbamimidamidophenyl)-N-(2,4-dimethoxyphenyl)-1,2-oxazole-3-carboxamide (pH 7.8, 37.8°C); Homo sapiens [Zhao 2014]
- 0.00158 mM for N-[4-[(diaminomethylidene)sulfamoyl]phenyl]pentanamide (pH and temperature not specified in the publication); Homo sapiens [Ding 2011]
- 0.00174 mM for ethyl 1-[(2-bromo-4-fluorophenyl)carbonyl]-1H-pyrrolo[2,3-b]pyridine-3-carboxylate (pH and temperature not specified in the publication); Homo sapiens [Jiang 2011]
- 0.00206 mM for N-[4-[(diaminomethylidene)sulfamoyl]phenyl]-4-methylbenzamide (pH and temperature not specified in the publication); Homo sapiens [Ding 2011]
- 0.00221 mM for ethyl 1-(phenylcarbonyl)-1H-pyrrolo[2,3-b]pyridine-3-carboxylate (pH and temperature not specified in the publication); Homo sapiens [Jiang 2011]
- 0.00221 mM for N-[4-[(diaminomethylidene)sulfamoyl]phenyl]-4-methoxybenzamide (pH and temperature not specified in the publication); Homo sapiens [Ding 2011]
- 0.0023 mM for 5-(4-carbamimidamidophenyl)-N-(2,5-dimethoxyphenyl)-1,2-oxazole-3-carboxamide (pH 7.8, 37.8°C); Homo sapiens [Zhao 2014]
- 0.0023 mM for N-[4-[(diaminomethylidene)sulfamoyl]phenyl]-2-phenoxyacetamide (pH and temperature not specified in the publication); Homo sapiens [Ding 2011]
- 0.00235 mM for propan-2-yl 1-[2-([4-[(diaminomethylidene)sulfamoyl]phenyl]amino)-2-oxoethyl]piperidine-4-carboxylate (pH and temperature not specified in the publication); Homo sapiens [Ding 2011]
- 0.0024 mM for ethyl 5-(4-[[(2-bromophenyl)carbonyl]amino]phenyl)-1H-pyrazole-3-carboxylate (pH and temperature not specified in the publication); Homo sapiens [Qi 2011]
- 0.0024 mM for ethyl 5-(4-[[(4-fluorophenyl)carbonyl]amino]phenyl)-1H-pyrazole-3-carboxylate (pH and temperature not specified in the publication); Homo sapiens [Qi 2011]
- 0.00245 mM for N-[4-[(diaminomethylidene)sulfamoyl]phenyl]-2,4,6-trimethylbenzamide (pH and temperature not specified in the publication); Homo sapiens [Ding 2011]
- 0.0025 mM for N-[4-[(diaminomethylidene)sulfamoyl]phenyl]-3,5-dinitrobenzamide (pH and temperature not specified in the publication); Homo sapiens [Ding 2011]
- 0.00251 mM for 3-methylbutyl 1-[2-([4-[(diaminomethylidene)sulfamoyl]phenyl]amino)-2-oxoethyl]piperidine-4-carboxylate (pH and temperature not specified in the publication); Homo sapiens [Ding 2011]
- 0.00299 mM for ethyl 1-[2-([4-[(diaminomethylidene)sulfamoyl]phenyl]amino)-2-oxoethyl]piperidine-4-carboxylate (pH and temperature not specified in the publication); Homo sapiens [Ding 2011]
- 0.0033 mM for 3-[4-([[4-(aminomethyl)cyclohexyl]carbonyl]oxy)phenyl]propanoic acid (in 55 mM HEPES and 55 mM NaCl at pH 8.0 and 37°C); Homo sapiens [Liu 2011]
- 0.0033 mM for ethyl 5-(4-[[4-(1-phenylpropyl)benzoyl]amino]phenyl)-1H-pyrazole-3-carboxylate (pH and temperature not specified in the publication); Homo sapiens [Qi 2011]
- 0.00331 mM for ethyl 5-(4-[[(4-chlorophenyl)carbonyl]amino]phenyl)-1H-pyrazole-3-carboxylate (pH and temperature not specified in the publication); Homo sapiens [Qi 2011]
- 0.00331 mM for ethyl 5-[4-([[4-(chloromethyl)phenyl]carbonyl]amino)phenyl]-1H-pyrazole-3-carboxylate (pH and temperature not specified in the publication); Homo sapiens [Qi 2011]
- 0.00331 mM for propyl 1-[2-([4-[(diaminomethylidene)sulfamoyl]phenyl]amino)-2-oxoethyl]piperidine-4-carboxylate (pH and temperature not specified in the publication); Homo sapiens [Ding 2011]
- 0.00347 mM for ethyl 1-[(2-chloro-4-fluorophenyl)carbonyl]-1H-pyrrolo[2,3-b]pyridine-3-carboxylate (pH and temperature not specified in the publication); Homo sapiens [Jiang 2011]
- 0.0038 mM for 3,4-dichloro-N-[4-[(diaminomethylidene)sulfamoyl]phenyl]benzamide (pH and temperature not specified in the publication); Homo sapiens [Ding 2011]
- 0.00384 mM for 4-(chloromethyl)-N-[4-[(diaminomethylidene)sulfamoyl]phenyl]benzamide (pH and temperature not specified in the publication); Homo sapiens [Ding 2011]
- 0.00398 mM for ethyl 5-(4-[[(2,6-difluorophenyl)carbonyl]amino]phenyl)-1H-pyrazole-3-carboxylate (pH and temperature not specified in the publication); Homo sapiens [Qi 2011]
- 0.0042 mM for N-[4-[(diaminomethylidene)sulfamoyl]phenyl]-2-(4-nitrophenoxy)acetamide (pH and temperature not specified in the publication); Homo sapiens [Ding 2011]
- 0.0048 mM for ethyl 5-(4-[[(2,6-dichlorophenyl)carbonyl]amino]phenyl)-1H-pyrazole-3-carboxylate (pH and temperature not specified in the publication); Homo sapiens [Qi 2011]
- 0.00498 mM for N-[4-[(diaminomethylidene)sulfamoyl]phenyl]-2-(4-methylpiperidin-1-yl)acetamide (pH and temperature not specified in the publication); Homo sapiens [Ding 2011]
- 0.00563 mM for 2,4-dichloro-N-[4-[(diaminomethylidene)sulfamoyl]phenyl]benzamide (pH and temperature not specified in the publication); Homo sapiens [Ding 2011]
- 0.0057 mM for 5-(4-carbamimidamidophenyl)-N-(2,6-dimethylphenyl)-1,2-oxazole-3-carboxamide (pH 7.8, 37.8°C); Homo sapiens [Zhao 2014]
- 0.00576 mM for ethyl 5-[4-[(3-chloropropanoyl)amino]phenyl]-1H-pyrazole-3-carboxylate (pH and temperature not specified in the publication); Homo sapiens [Qi 2011]
- 0.00596 mM for 2,6-dichloro-N-[4-[(diaminomethylidene)sulfamoyl]phenyl]benzamide (pH and temperature not specified in the publication); Homo sapiens [Ding 2011]
- 0.0063 mM for 2-chloro-N-[4-[(diaminomethylidene)sulfamoyl]phenyl]benzamide (pH and temperature not specified in the publication); Homo sapiens [Ding 2011]
- 0.0064 mM for 5-(4-carbamimidamidophenyl)-N-(4-ethoxyphenyl)-1,2-oxazole-3-carboxamide (pH 7.8, 37.8°C); Homo sapiens [Zhao 2014]
- 0.0066 mM for 5-(4-carbamimidamidophenyl)-N-(3-methoxyphenyl)-1,2-oxazole-3-carboxamide (pH 7.8, 37.8°C); Homo sapiens [Zhao 2014]
- 0.007 mM for 3-chloro-N-[4-[(diaminomethylidene)sulfamoyl]phenyl]benzamide (pH and temperature not specified in the publication); Homo sapiens [Ding 2011]
- 0.00705 mM for N-[4-[(diaminomethylidene)sulfamoyl]phenyl]-3-(trifluoromethyl)benzamide (pH and temperature not specified in the publication); Homo sapiens [Ding 2011]
- 0.00711 mM for N-[4-[(diaminomethylidene)sulfamoyl]phenyl]-4-fluorobenzamide (pH and temperature not specified in the publication); Homo sapiens [Ding 2011]
- 0.00718 mM for N-[4-[(diaminomethylidene)sulfamoyl]phenyl]-2,6-difluorobenzamide (pH and temperature not specified in the publication); Homo sapiens [Ding 2011]
- 0.00741 mM for N-[4-[(diaminomethylidene)sulfamoyl]phenyl]-2-(piperidin-1-yl)acetamide (pH and temperature not specified in the publication); Homo sapiens [Ding 2011]
- 0.00763 mM for 2-bromo-N-[4-[(diaminomethylidene)sulfamoyl]phenyl]benzamide (pH and temperature not specified in the publication); Homo sapiens [Ding 2011]
- 0.0078 mM for N-(4-tert-butylphenyl)-5-(4-carbamimidamidophenyl)-1,2-oxazole-3-carboxamide hydrochloride (pH 7.8, 37.8°C); Homo sapiens [Zhao 2014]
- 0.0079 mM for ethyl 5-[4-[(trifluoroacetyl)amino]phenyl]-1H-pyrazole-3-carboxylate (pH and temperature not specified in the publication); Homo sapiens [Qi 2011]
- 0.008 mM for 4-(acetylamino)phenyl 4-carbamimidamidobenzoate (in 55 mM HEPES and 55 mM NaCl at pH 8.0 and 37°C); Homo sapiens [Liu 2011]
- 0.008 mM for ethyl 5-[4-[(phenylcarbonyl)amino]phenyl]-1H-pyrazole-3-carboxylate (pH and temperature not specified in the publication); Homo sapiens [Qi 2011]
- 0.0084 mM for 5-(4-carbamimidamidophenyl)-N-(2-methoxyphenyl)-1,2-oxazole-3-carboxamide (pH 7.8, 37.8°C); Homo sapiens [Zhao 2014]
- 0.00892 mM for N-[4-[(diaminomethylidene)sulfamoyl]phenyl]-2-(3-methylphenoxy)acetamide (pH and temperature not specified in the publication); Homo sapiens [Ding 2011]
- 0.00898 mM for N-[4-[(diaminomethylidene)sulfamoyl]phenyl]-2-(4-methylphenoxy)acetamide (pH and temperature not specified in the publication); Homo sapiens [Ding 2011]
- 0.009 mM for N-[4-[(diaminomethylidene)sulfamoyl]phenyl]propanamide (pH and temperature not specified in the publication); Homo sapiens [Ding 2011]
- 0.00925 mM for 4-([4-[3-(ethoxycarbonyl)-1H-pyrazol-5-yl]phenyl]amino)-4-oxobutanoic acid (pH and temperature not specified in the publication); Homo sapiens [Qi 2011]
- 0.0093 mM for ethyl 4-([[5-(4-carbamimidamidophenyl)-1,2-oxazol-3-yl]carbonyl]amino)benzoate hydrochloride (pH 7.8, 37.8°C); Homo sapiens [Zhao 2014]
- 0.0093 mM for methyl 1-[2-([4-[(diaminomethylidene)sulfamoyl]phenyl]amino)-2-oxoethyl]piperidine-4-carboxylate (pH and temperature not specified in the publication); Homo sapiens [Ding 2011]
- 0.0093 mM for N-[4-[(diaminomethylidene)sulfamoyl]phenyl]-2-(2-methylphenoxy)acetamide (pH and temperature not specified in the publication); Homo sapiens [Ding 2011]
- 0.00935 mM for 2-(4-chlorophenoxy)-N-[4-[(diaminomethylidene)sulfamoyl]phenyl]acetamide (pH and temperature not specified in the publication); Homo sapiens [Ding 2011]
- 0.0094 mM for 5-(4-carbamimidamidophenyl)-N-(3-methylphenyl)-1,2-oxazole-3-carboxamide (pH 7.8, 37.8°C); Homo sapiens [Zhao 2014]
- 0.0095 mM for butyl 1-[2-([4-[(diaminomethylidene)sulfamoyl]phenyl]amino)-2-oxoethyl]piperidine-4-carboxylate (pH and temperature not specified in the publication); Homo sapiens [Ding 2011]
- 0.00958 mM for N-[4-[(diaminomethylidene)sulfamoyl]phenyl]butanamide (pH and temperature not specified in the publication); Homo sapiens [Ding 2011]
- 0.00984 mM for N-[4-[(diaminomethylidene)sulfamoyl]phenyl]-2-(4-methoxyphenoxy)acetamide (pH and temperature not specified in the publication); Homo sapiens [Ding 2011]
- 0.0099 mM for N-[4-[(diaminomethylidene)sulfamoyl]phenyl]-2-(2-methylpiperidin-1-yl)acetamide (pH and temperature not specified in the publication); Homo sapiens [Ding 2011]
- 0.0101 mM for 5-(4-carbamimidamidophenyl)-N-(4-methylphenyl)-1,2-oxazole-3-carboxamide (pH 7.8, 37.8°C); Homo sapiens [Zhao 2014]
- 0.0115 mM for 5-(4-carbamimidamidophenyl)-N-(2,3-dimethylphenyl)-1,2-oxazole-3-carboxamide (pH 7.8, 37.8°C); Homo sapiens [Zhao 2014]
- 0.012 mM for NF064 (23°C); Sus scrofa [Gaboriau 2007]
- 0.0121 mM for 5-(4-carbamimidamidophenyl)-N-(3,5-dimethylphenyl)-1,2-oxazole-3-carboxamide (pH 7.8, 37.8°C); Homo sapiens [Zhao 2014]
- 0.014 mM for ethyl 5-[4-(propanoylamino)phenyl]-1H-pyrazole-3-carboxylate (pH and temperature not specified in the publication); Homo sapiens [Qi 2011]
- 0.014 mM for N-(4-chlorophenyl)-N-[2-[(2E)-2-(3-methoxy-4-methylbenzylidene)hydrazinyl]-2-oxoethyl]benzenesulfonamide (non-preferred name) (in 55 mM HEPES and 55 mM NaCl at pH 8.0 and 37°C); Homo sapiens [Liu 2011]
- 0.0144 mM for 5-(4-carbamimidamidophenyl)-N-(2-methylphenyl)-1,2-oxazole-3-carboxamide (pH 7.8, 37.8°C); Homo sapiens [Zhao 2014]
- 0.0144 mM for N-(3-bromophenyl)-5-(4-carbamimidamidophenyl)-1,2-oxazole-3-carboxamide hydrochloride (pH 7.8, 37.8°C); Homo sapiens [Zhao 2014]
- 0.017 mM for ethyl 5-[4-(butanoylamino)phenyl]-1H-pyrazole-3-carboxylate (pH and temperature not specified in the publication); Homo sapiens [Qi 2011]
- 0.0174 mM for 5-([4-[3-(ethoxycarbonyl)-1H-pyrazol-5-yl]phenyl]amino)-5-oxopentanoic acid (pH and temperature not specified in the publication); Homo sapiens [Qi 2011]
- 0.0203 mM for 5-(4-carbamimidamidophenyl)-N-[4-(trifluoromethyl)phenyl]-1,2-oxazole-3-carboxamide hydrochloride (pH 7.8, 37.8°C); Homo sapiens [Zhao 2014]
- 0.0205 mM for 5-(4-carbamimidamidophenyl)-N-(4-fluorophenyl)-1,2-oxazole-3-carboxamide (pH 7.8, 37.8°C); Homo sapiens [Zhao 2014]
- 0.0214 mM for 5-(4-carbamimidamidophenyl)-N-(4-methylpyridin-2-yl)-1,2-oxazole-3-carboxamide (pH 7.8, 37.8°C); Homo sapiens [Zhao 2014]
- 0.023 mM for ethyl 5-[4-(acetylamino)phenyl]-1H-pyrazole-3-carboxylate (pH and temperature not specified in the publication); Homo sapiens [Qi 2011]
- 0.0239 mM for 5-(4-carbamimidamidophenyl)-N-(4-cyanophenyl)-1,2-oxazole-3-carboxamide (pH 7.8, 37.8°C); Homo sapiens [Zhao 2014]
- 0.0246 mM for 5-(4-carbamimidamidophenyl)-N-phenyl-1,2-oxazole-3-carboxamide (pH 7.8, 37.8°C); Homo sapiens [Zhao 2014]
- 0.0254 mM for 5-(4-carbamimidamidophenyl)-N-(3-chlorophenyl)-1,2-oxazole-3-carboxamide (pH 7.8, 37.8°C); Homo sapiens [Zhao 2014]
- 0.0268 mM for 5-(4-carbamimidamidophenyl)-N-(4-chlorophenyl)-1,2-oxazole-3-carboxamide (pH 7.8, 37.8°C); Homo sapiens [Zhao 2014]
- 0.0279 mM for N-(2-bromophenyl)-5-(4-carbamimidamidophenyl)-1,2-oxazole-3-carboxamide (pH 7.8, 37.8°C); Homo sapiens [Zhao 2014]
- 0.0299 mM for 5-(4-carbamimidamidophenyl)-N-(naphthalen-1-yl)-1,2-oxazole-3-carboxamide (pH 7.8, 37.8°C); Homo sapiens [Zhao 2014]
- 0.0346 mM for ethyl 5-(4-[[(4-methylphenyl)carbonyl]amino]phenyl)-1H-pyrazole-3-carboxylate (pH and temperature not specified in the publication); Homo sapiens [Qi 2011]
- 0.06 mM for ethyl 5-[4-[(2-chlorobenzoyl)amino]phenyl]-1,2-oxazole-3-carboxylate (pH 7.8, 37.8°C); Homo sapiens [Zhao 2014]
- 0.063 mM for methyl [6-[bis(3-methylbutyl)sulfamoyl]-1H-benzimidazol-2-yl]carbamate (pH 8.0, 22°C); Homo sapiens [Liu 2012]
- 0.072 mM for ethyl 5-[4-(pentanoylamino)phenyl]-1H-pyrazole-3-carboxylate (pH and temperature not specified in the publication); Homo sapiens [Qi 2011]
- 0.08 mM for N-(2-fluorobenzyl)-2-(3-(2-hydroxyethyl)ureido)-1H-benzo[d]imidazole-5-sulfonamide (pH and temperature not specified in the publication); Homo sapiens [Chen 2013]
- 0.1 mM for 5-(4-carbamimidamidophenyl)-N-(1-hydroxypropan-2-yl)-1,2-oxazole-3-carboxamide (pH 7.8, 37.8°C); Homo sapiens [Zhao 2014]
- 0.1 mM for 5-(4-carbamimidamidophenyl)-N-(propan-2-yl)-1,2-oxazole-3-carboxamide (pH 7.8, 37.8°C); Homo sapiens [Zhao 2014]
- 0.1 mM for suramin (23°C); Sus scrofa [Gaboriau 2007]
- 0.14 mM for ethyl 5-[4-[(4-fluorobenzoyl)amino]phenyl]-1,2-oxazole-3-carboxylate (pH 7.8, 37.8°C); Homo sapiens [Zhao 2014]
- 0.1426 mM for N-alpha-tosyl-L-lysyl-chloromethylketone (in 55 mM HEPES and 55 mM NaCl at pH 8.0 and 37°C); Homo sapiens [Liu 2011]
- 0.1426 mM for N-alpha-tosyl-L-lysyl-chloromethylketone (pH and temperature not specified in the publication); Homo sapiens [Qi 2011, Ding 2011]
- 0.1426 mM for N-tosyl-L-lysine chloromethylketone (pH and temperature not specified in the publication); Homo sapiens [Jiang 2011]
- 0.1555 mM for methyl 4-methyl-3-([4-[(2-methylbenzyl)(methylsulfonyl)amino]benzoyl]amino)benzoate (in 55 mM HEPES and 55 mM NaCl at pH 8.0 and 37°C); Homo sapiens [Liu 2011]
- 0.2053 mM for N-[4-[(4-fluorophenyl)sulfamoyl]phenyl]-3,4,5-trimethoxybenzamide (in 55 mM HEPES and 55 mM NaCl at pH 8.0 and 37°C); Homo sapiens [Liu 2011]
- 0.24 mM for ethyl 5-[4-[(3,4-dichlorobenzoyl)amino]phenyl]-1,2-oxazole-3-carboxylate (pH 7.8, 37.8°C); Homo sapiens [Zhao 2014]
- 0.28 mM for N-benzyl-2-(3-(2-hydroxyethyl)ureido)-1H-benzo[d]imidazole-5-sulfonamide (pH and temperature not specified in the publication); Homo sapiens [Chen 2013]
- 0.3018 mM for N-[4-(dipropylsulfamoyl)phenyl]-3,4-diethoxybenzamide (in 55 mM HEPES and 55 mM NaCl at pH 8.0 and 37°C); Homo sapiens [Liu 2011]
- 0.31 mM for methyl [6-[(2-fluorophenyl)sulfamoyl]-1H-benzimidazol-2-yl]carbamate (pH 8.0, 22°C); Homo sapiens [Liu 2012]
- 0.34 mM for N-(3, 5-difluorobenzyl)-2-(3-(2-hydroxyethyl)ureido)-1H-benzo[d]imidazole-5-sulfonamide (pH and temperature not specified in the publication); Homo sapiens [Chen 2013]
- 0.3447 mM for 4-[(2-methylbenzyl)(methylsulfonyl)amino]-N-(pyridin-4-ylmethyl)benzamide (in 55 mM HEPES and 55 mM NaCl at pH 8.0 and 37°C); Homo sapiens [Liu 2011]
- 0.3551 mM for N-cyclohexyl-2-[(4,6-diphenylpyrimidin-2-yl)sulfanyl]acetamide (in 55 mM HEPES and 55 mM NaCl at pH 8.0 and 37°C); Homo sapiens [Liu 2011]
- 0.38 mM for ethyl 5-[4-[(4-chlorobenzoyl)amino]phenyl]1,2-oxazole-3-carboxylate (pH 7.8, 37.8°C); Homo sapiens [Zhao 2014]
- 0.39 mM for 5-(2,4-dichlorophenyl)-1,2-oxazole-3-carbaldehyde (in 55 mM HEPES and 55 mM NaCl at pH 8.0 and 37°C); Homo sapiens [Liu 2011]
- 0.39 mM for 5-(2,4-dichlorophenyl)-1,2-oxazole-3-carbaldehyde (pH 7.8, 37.8°C); Homo sapiens [Zhao 2014]
- 0.42 mM for 3-(4-nitrophenyl)-1,2-oxazole-5-carbaldehyde (in 55 mM HEPES and 55 mM NaCl at pH 8.0 and 37°C); Homo sapiens [Liu 2011]
- 0.4267 mM for N,N-dibenzyl-2-[4-(propan-2-ylsulfamoyl)phenoxy]acetamide (in 55 mM HEPES and 55 mM NaCl at pH 8.0 and 37°C); Homo sapiens [Liu 2011]
- 0.46 mM for ethyl 5-[4-(benzoylamino)phenyl]-1,2-oxazole-3-carboxylate (pH 7.8, 37.8°C); Homo sapiens [Zhao 2014]
- 0.47 mM for methyl [6-(propan-2-ylsulfamoyl)-1H-benzimidazol-2-yl]carbamate (pH 8.0, 22°C); Homo sapiens [Liu 2012]

References:
[Mukerji 1984] Mukerji, S.K. Studies on the rabbit proacrosin-acrosin system (1984), Arch. Biochem. Biophys., 230, 412-423.
[Anderson 1981] Anderson, R.A.; Beyler, S.A.; Mack, S.R.; Zaneveld, L.J.D. Characterization of a high-molecular-weight form of human acrosin. Comparison with human pancreatic trypsin (1981), Biochem. J., 199, 307-316.
[Schleuning 1976] Schleuning, W.D.; Fritz, H. Sperm acrosin (1976), Methods Enzymol., 45, 330-342.
[Gilboa 1973] Gilboa, E.; Elkana, Y.; Rigbi, M. Purification and properties of human acrosin (1973), Eur. J. Biochem., 39, 85-92.
[Polakoski 1973b] Polakoski, K.L.; McRorie, R.A. Boar acrosin. II. Classification, inhibition, and specificity studies of a proteinase from sperm acrosomes (1973), J. Biol. Chem., 248, 8183-8188.
[Hardy 1989] Hardy, D.M.; Schoots, A.F.M.; Hedrick, J.L. Caprine acrosin. Purification, characterization and proteolysis of the porcine zona pellucida (1989), Biochem. J., 257, 447-453.
[Schiessler 1972] Schiessler, H.; Fritz, H.; Arnold, M.; Fink, E.; Tschesche, H. Properties of the trypsin-like (acrosin) from boar spermatozoa (1972), Hoppe-Seyler's Z. Physiol. Chem., 353, 1638-1645.
[Ho 1975] Ho, J.J.L.; Meizel, S. Multiple molecular forms of avian acrosin: differences in their kinetic properties (1975), FEBS Lett., 56, 115-119.
[Fritz 1972] Fritz, H.; Foerg-Brey, B.; Meier, M.; Arnold, M.; Tschesche, H. Human acrosin: inhibition by protein-proteinase inhibitors (1972), Hoppe-Seyler's Z. Physiol. Chem., 353, 1950-1952.
[Hermans 1995] Hermans, J.M.; Monard, D.; Jones, R.; Stone, S.R. Inhibition of acrosin by serpins. A suicide substrate mechanism (1995), Biochemistry, 34, 3678-3685.
[Kobayashi 1991] Kobayashi, T.; Matsuda, Y.; Oshio, S.; Kaneko, S.; Nozawa, S; Mhori, H.; Akihama, S.; Fujimoto, Y. Human acrosin: purification and some properties (1991), Arch. Androl., 27, 9-16.
[Takano 1993] Takano, H.; Yanagimachi, R.; Urch, U.A. Evidence that acrosin activity is important for the development of fusibility of mammalian spermatozoa with the oolemma: inhibitor studies using the golden hamster (1993), Zygote, 1, 79-91.
[Adekunle 1989] Adekunle, A.O.; Storey, B.T.; Teuscher, C. Guinea pig testicular proacrosin-acrosin system: further characterization of the active enzyme (1989), Biol. Reprod., 40, 127-134.
[Zheng 1994] Zheng, X.L.; Geiger, M.; Ecke, S.; Resch, I.; Eberspaechler, U.; Donner, P.; Schleuning, W.D.; Binder, B.R. Serine protease inhibitors (serpins) in human seminal plasma: concentrations and inhibition of acrosin (1994), Fibrinolysis, 8, 364-371.
[Richardson 1992] Richardson, M.E.; Korn, N.; Bodine, A.B.; Thurston, R.J. Research note: kinetic and inhibition studies with turkey acrosin (1992), Poult. Sci., 71, 1789-1793.
[Froman 1990] Froman, D.P. Chicken acrosin: extraction and purification (1990), Poult. Sci., 69, 812-817.
[Hermans 2003] Hermans, J.M.; Haines, D.S.; James, P.S.; Jones, R. Kinetics of inhibition of sperm beta-acrosin activity by suramin (2003), FEBS Lett., 544, 119-122.
[Gupta 2005] Gupta, G.; Jain, R.K.; Maikhuri, J.P.; Shukla, P.K.; Kumar, M.; Roy, A.K.; Patra, A.; Singh, V.; Batra, S. Discovery of substituted isoxazolecarbaldehydes as potent spermicides, acrosin inhibitors and mild anti-fungal agents (2005), Hum. Reprod., 20, 2301-2308.
[Gaboriau 2007] Gaboriau, D.; Howes, E.A.; Clark, J.; Jones, R. Binding of sperm proacrosin/beta-acrosin to zona pellucida glycoproteins is sulfate and stereodependent. Synthesis of a novel fertilization inhibitor (2007), Dev. Biol., 306, 646-657.
[Davidova 2009] Davidova, N.; Jonakova, V.; Manaskova-Postlerova, P. Expression and localization of acrosin inhibitor in boar reproductive tract (2009), Cell Tissue Res., 338, 303-311.
[Qi 2011] Qi, J.; Zhu, J.; Liu, X.; Ding, L.; Zheng, C.; Han, G.; Lv, J.; Zhou, Y. Synthesis and acrosin inhibitory activities of substituted ethyl 5-(4-aminophenyl)-1H-pyrazole-3-carboxylate derivatives (2011), Bioorg. Med. Chem. Lett., 21, 5822-5825.
[Ding 2011] Ding, L.; Zhu, J.; Zheng, C.; Sheng, C.; Qi, J.; Liu, X.; Han, G.; Zhao, J.; Lv, J.; Zhou, Y. Synthesis and acrosin inhibitory activity of substituted 4-amino-N-(diaminomethylene) benzenesulfonamide derivatives (2011), Bioorg. Med. Chem. Lett., 21, 6674-6677.
[Jiang 2011] Jiang, J.; Liu, X.; Zhen, C.; Zhou, Y.; Zhu, J.; Lv, J.; Sheng, C. Acrosin structure-based design, synthesis and biological activities of 7-azaindol derivatives as new acrosin inhibitors (2011), Chin. Chem. Lett., 22, 272-275.
[Slowinska 2010] Slowinska, M.; Olczak, M.; Liszewska, E.; Watorek, W.; Ciereszko, A. Isolation, characterization and cDNA sequencing of acrosin from turkey spermatozoa (2010), Comp. Biochem. Physiol. B, 157, 127-136.
[Liu 2011] Liu, X.; Dong, G.; Zhang, J.; Qi, J.; Zheng, C.; Zhou, Y.; Zhu, J.; Sheng, C.; Lue, J. Discovery of novel human acrosin inhibitors by virtual screening (2011), J. Comput. Aided Mol. Des., 25, 977-985.
[Liu 2012] Liu, X.; Chen, Q.; Zhu, J.; Fan, Y.; Ding, L.; Zhao, J.; Han, G.; Tian, W.; Qi, J.; Zhou, Y.; Lv, J. Synthesis and acrosin inhibitory activity of methyl 5-substituted-1H-benzo[d]imidazol-2-yl carbamate derivatives (2012), Bioorg. Med. Chem. Lett., 22, 3554-3559.
[Zhao 2014] Zhao, J.; Tian, W.; Qi, J.; Lv, D.; Liu, Y.; Jiang, Y.; Dong, G.; Chen, Q.; Zhou, Y.; Zhu, J.; Wang, H.; Sheng, C.; Lv, J. Design and synthesis of phenylisoxazole derivatives as novel human acrosin inhibitors (2014), Bioorg. Med. Chem. Lett., 24, 2802-2806.
[Chen 2013] Chen, Q.; Tian, W.; Han, G.; Qi, J.; Zheng, C.; Zhou, Y.; Ding, L.; Zhao, J.; Zhu, J.; Lv, J.; Sheng, C. Design and synthesis of novel benzoheterocyclic derivatives as human acrosin inhibitors by scaffold hopping (2013), Eur. J. Med. Chem., 59, 176-182.